Organism: Homo sapiens
Assembly: Heterodimer

Components:
SLC30A2 (Proton-coupled zinc antiporter SLC30A2, UniProt Q9BRI3), 1 copy
SLC30A1 (Proton-coupled zinc antiporter SLC30A1, UniProt Q9Y6M5), 1 copy

Ligands: Zinc2+ (CHEBI:29105)
Rhea reactions: RHEA:72627
Evidence: physical interaction evidence used in manual assertion (ECO:0000353); intact:EBI-16359976
References: PMID 26728129, PMID 33485965

Complex: ZNT1-ZNT2 proton-coupled zinc antiporter complex
Complex Portal accession: CPX-8407
Also called: SLC30A1-SLC30A2 zinc transporter complex

Proton-coupled zinc ion antiporter present in the plasma membrane and required for exporting cytosolic zinc into the extracellular space thus protecting cells from zinc toxicity

Properties: Forms a dimeric structure with four Zn2+ binding sites within each subunit. The transmembrane domain of each subunit undergoes a large structural rearrangement during the transport cycle. When in the inward-facing state, the higher cytosolic pH environment allows for high-affinity Zn2+ binding at the primary Zn2+ binding site. On moving to the outward-facing state, the primary Zn2+ binding site becomes exposed to the low pH environment of the insulin secretory granule and the subsequent protonation of site, most probably on two histidine residues, effectively reduce the Zn2+ affinity and promotes its release.

Gene Ontology: transmembrane transporter complex (GO:1902495); plasma membrane (GO:0005886); antiporter activity (GO:0015297); zinc ion transmembrane transporter activity (GO:0005385); zinc ion binding (GO:0008270)